Reaction: H+ + NADPH + O2 + Acetophenone <-> H2O + NADP+ + Phenylacetic acid (SABIO-RK)

Pseudomonas fluorescens: 4-hydroxyacetophenone monooxygenase (EC 1.14.13.84).
  H+ + O2 + NADPH + Acetophenone => Phenylacetic acid + H2O + NADP+; rate law Michaelis-Menten; recombinant; pH 7.5, 30 °C; concentration(Acetophenone) 0 to 0.02 M, kcat/Km(Acetophenone) 5700 M^-1 s^-1, concentration(NADPH) 0.00025 M, Km(Acetophenone) 0.0023 ± 0.0009 M, kcat 13.2 ± 1.7 s^-1
Pseudomonas fluorescens: 4-hydroxyacetophenone monooxygenase (EC 1.14.13.84), hapE (Q93TJ5). Source: 4-Hydroxyacetophenone monooxygenase from Pseudomonas fluorescens ACB. A novel flavoprotein catalyzing Baeyer-Villiger oxidation of aromatic compounds (PMID 11322873).
  H+ + Acetophenone + O2 + NADPH => H2O + NADP+ + Phenylacetic acid; cofactor FAD; pH 8, 30 °C; concentration(Acetophenone) 2e-06 to 0.005 M, concentration(unknown compound) 5e-08 to 1e-07 M, Km(Acetophenone) 0.00227 ± 0.000873 M, kcat 4.5 ± 1.2 s^-1, concentration(NADPH) 0.00025 M, kcat/Km(Acetophenone) 2000 M^-1 s^-1